pbk_cd_gastellu_2026_revised (SBML model, repository fair-pbk/pbk-cd)

Compartments: lung compartment ; gut lumen compartment ; intestinal tissue compartment ; plasma compartment ; red blood cell compartment ; Metallothionein compartment; liver compartment ; kidney compartment ; rest of body compartment ; feces compartment ; urine compartment 

Species
- amount in lung [lung compartment]: symbol LUNG; initial 0
- amount in lumen [gut lumen compartment]: symbol GUT_LUMEN; initial 0
- amount in intestinal tissue [intestinal tissue compartment]: symbol INTESTINE_TISSUE; initial 0
- amount in plasma [plasma compartment]: symbol PLASMA; initial 0
- amount in red blood cells [red blood cell compartment]: symbol RBC
- amount in metallothionein [Metallothionein compartment]: symbol META; initial 0
- amount in liver [liver compartment]: symbol LIVER; initial 0
- amount in kidney [kidney compartment]: symbol KIDNEY; initial 0
- amount in restbody [rest of body compartment]: symbol OTHER; initial 0
- cumulative amount in feces [feces compartment]: symbol FECES; initial 0
- cumulative amount in urine [urine compartment]: symbol URINE; initial 0

Reactions
1. _J0: amount in lung [lung compartment] <=> amount in lumen [gut lumen compartment]
   rate = k4 * LUNG
2. _J1: amount in lung [lung compartment] <=> amount in metallothionein [Metallothionein compartment]
   rate = uptakeMT_Lung
3. _J2: amount in lung [lung compartment] <=> amount in plasma [plasma compartment]
   rate = uptakePlasma_Lung
4. _J3: amount in lumen [gut lumen compartment] <=> amount in intestinal tissue [intestinal tissue compartment]
   rate = k5_active * kabs * GUT_LUMEN
5. _J4: amount in lumen [gut lumen compartment] <=> cumulative amount in feces [feces compartment]
   rate = (1 - k5_active) * kabs * GUT_LUMEN
6. _J5: amount in intestinal tissue [intestinal tissue compartment] <=> amount in metallothionein [Metallothionein compartment]
   rate = uptakeMT_GI
7. _J6: amount in intestinal tissue [intestinal tissue compartment] <=> amount in plasma [plasma compartment]
   rate = uptakePlasma_GI
8. _J7: amount in plasma [plasma compartment] <=> amount in restbody [rest of body compartment]
   rate = k9 * PLASMA
9. _J8: amount in restbody [rest of body compartment] <=> amount in plasma [plasma compartment]
   rate = k10 * OTHER
10. _J9: amount in plasma [plasma compartment] <=> cumulative amount in feces [feces compartment]
   rate = k11 * PLASMA
11. _J10: amount in plasma [plasma compartment] <=> amount in liver [liver compartment]
   rate = k12 * PLASMA
12. _J11: amount in liver [liver compartment] <=> amount in plasma [plasma compartment]
   rate = k13 * LIVER
13. _J12: amount in liver [liver compartment] <=> amount in metallothionein [Metallothionein compartment]
   rate = k14 * LIVER
14. _J13: amount in liver [liver compartment] <=> cumulative amount in feces [feces compartment]
   rate = k15 * LIVER
15. _J14: amount in plasma [plasma compartment] <=> amount in red blood cells [red blood cell compartment]
   rate = kx * PLASMA
16. _J15: amount in red blood cells [red blood cell compartment] <=> amount in metallothionein [Metallothionein compartment]
   rate = k16 * RBC
17. _J16: amount in metallothionein [Metallothionein compartment] <=> amount in kidney [kidney compartment]
   rate = k_MT_out * k17x * META
18. _J17: amount in metallothionein [Metallothionein compartment] <=> cumulative amount in urine [urine compartment]
   rate = k_MT_out * k17b * META
19. _J18: amount in kidney [kidney compartment] <=> amount in plasma [plasma compartment]
   rate = k18 * KIDNEY
20. _J19: amount in kidney [kidney compartment] <=> cumulative amount in urine [urine compartment]
   rate = k19x * KIDNEY

Rules and equations
- year = time / 365 + Age
- BWNominal = {BW_male_lifetime(AgeRef * 12) if sex = 1; otherwise BW_female_lifetime(AgeRef * 12)}
- Delta_BWs3 = BWRef / BWNominal
- Delta_BW = {1 + (Delta_BWs3 - 1) * year * 365 / 1095 if year * 365 <= 1095; otherwise Delta_BWs3}
- BW_male = {BW_male_lifetime(year * 12) * Delta_BW if year <= 79; otherwise 76 * Delta_BW}
- BW_female = {BW_female_lifetime(year * 12) * Delta_BW if year <= 79; otherwise 68 * Delta_BW}
- wbw = {BW_male if sex = 1; otherwise BW_female}
- hct_mid = 1.12815e-06 * year^3 - 0.000172362 * year^2 + 0.00815264 * year + 0.327363
- hct = {0.359 if year <= 2; hct_mid if year < 18; otherwise 0.424845}
- vb_male = {((-0.027) * year + 0.077) * wbw if year < 1; otherwise 0.0761 / (1 + exp((-0.683) * year + 0.946)) * wbw}
- vb_female = {((-0.0273) * year + 0.0771) * wbw if year < 1; (3.28e-05 * year^3 - 0.00121 * year^2 + 0.0124 * year + 0.0386) * wbw if year < 14.0197; otherwise 0.065 * wbw}
- vb = {vb_male if sex = 1; otherwise vb_female}
- vp = (1 - hct) * vb
- vrbc = hct * vb
- vk_male = {(0.0042 + (0.00767 - 0.0042) * exp((-0.206) * year)) * wbw if year <= 79; otherwise (0.0042 + 2.96907e-10) * wbw}
- vk_female = {(0.0046 + (0.00709 - 0.0046) * exp((-0.221) * year)) * wbw if year <= 79; otherwise (0.0046 + 6.51406e-11) * wbw}
- vk = {vk_male if sex = 1; otherwise vk_female}
- vlungs = {0.0068 * wbw if sex = 1; otherwise 0.007 * wbw}
- vint_male = {((-8.2562e-05) * year^2 + 0.0013523 * year + 0.01293) * wbw if year < 16; otherwise 0.014 * wbw}
- vint_female = {((-7.421e-05) * year^2 + 0.001276 * year + 0.01298) * wbw if year < 14.4533; otherwise 0.016 * wbw}
- vintestine = {vint_male if sex = 1; otherwise vint_female}
- vl_male = {(0.0247 + (0.0409 - 0.0247) * exp((-0.218) * year)) * wbw if year <= 79; otherwise (0.0247 + 5.3715e-10) * wbw}
- vl_female = {(0.0233 + (0.038 - 0.0233) * exp((-0.122) * year)) * wbw if year <= 79; otherwise (0.0233 + 9.58489e-07) * wbw}
- vl = {vl_male if sex = 1; otherwise vl_female}
- vother = wbw - (vk + vb + vl + vintestine + vlungs)
- wbw_f = vk + vb + vl + vintestine + vlungs + vother
- ucr_base = 0.032 + 0.02098 * year + 0.009104 * year^2 - 0.000455 * year^3 + 7.578e-06 * year^4 - 4.232e-08 * year^5
- ucr = {ucr_base * Delta_creat if year <= 70; otherwise 0.865756 * Delta_creat}
- Vurine = 0.0294 * wbw_f
- k5_active = {k5_h if sex = 1; otherwise k5_f}
- k19x = {k19 if year <= 30; otherwise k19 + k21 * (year - 30)}
- k17_decline = k17 - k17 / 3 * (year - 30) / 50
- k17x = {k17 if year <= 30; 0 if k17_decline < 0; otherwise k17_decline}
- k17b = 1 - k17x
- wbw0 = {3.93843 if sex = 1; otherwise 3.9324}
- vb0 = {0.077 * wbw0 if sex = 1; otherwise 0.0771 * wbw0}
- Acord_total = Ccord * vb0
- uptakeTotal_Lung = k3 * LUNG
- uptakeTotal_GI = k6 * INTESTINE_TISSUE
- TOTAL_UPTAKE = uptakeTotal_Lung + uptakeTotal_GI
- UPTAKE_MT_SMOOTH = 0.01 * k8
- UPTAKE_MT = k7 * TOTAL_UPTAKE + (k8 - k7 * TOTAL_UPTAKE) / (1 + exp((k8 - k7 * TOTAL_UPTAKE) / UPTAKE_MT_SMOOTH))
- UPTAKE_PLASMA = TOTAL_UPTAKE - UPTAKE_MT
- uptakeMT_Lung = {0 if TOTAL_UPTAKE <= 0; otherwise UPTAKE_MT * uptakeTotal_Lung / TOTAL_UPTAKE}
- uptakeMT_GI = {0 if TOTAL_UPTAKE <= 0; otherwise UPTAKE_MT * uptakeTotal_GI / TOTAL_UPTAKE}
- uptakePlasma_Lung = uptakeTotal_Lung - uptakeMT_Lung
- uptakePlasma_GI = uptakeTotal_GI - uptakeMT_GI
- BLOOD = RBC + k20 * (PLASMA + META)
- BLOOD_burden = BLOOD / vb
- ur = k_MT_out * k17b * META + k19x * KIDNEY
- Conc_urine_cd = ur / Vurine
- ucdcr = ur / ucr

Functions
- BW_male_lifetime(mval) = 3.93843 + 0.75182 * mval - 0.0202379 * mval^2 + 0.000292168 * mval^3 - 2.06762e-06 * mval^4 + 8.469e-09 * mval^5 - 2.18843e-11 * mval^6 + 3.69978e-14 * mval^7 - 4.09908e-17 * mval^8 + 2.8748e-20 * mval^9 - 1.15973e-23 * mval^10 + 2.0526e-27 * mval^11
- BW_female_lifetime(mval) = 3.9324 + 0.686646 * mval - 0.0194991 * mval^2 + 0.00031311 * mval^3 - 2.46665e-06 * mval^4 + 1.11322e-08 * mval^5 - 3.1314e-11 * mval^6 + 5.69374e-14 * mval^7 - 6.70695e-17 * mval^8 + 4.94786e-20 * mval^9 - 2.07925e-23 * mval^10 + 3.80037e-27 * mval^11

Parameters
k3 (First-order transfer rate constant from lung to total systemic uptake) = 0.05 86400*second^-1; k4 (First-order transfer rate constant from lung to GI) = 0.005 86400*second^-1; kabs (First-order rate constant (added explicitly for unit consistency)) = 1 86400*second^-1; k5_h (Fraction of absorbed Cd in gut transferred to intestine in males) = 0.05 dimensionless; k5_f (Fraction of absorbed Cd in gut transferred to intestine in females) = 0.1 dimensionless; k6 (First-order transfer rate constant from intestine to total systemic uptake) = 0.05 86400*second^-1; k7 (Fraction of total systemic Cd uptake to the metallothionein) = 0.25 dimensionless; k8 (Maximum Cd flux into the metallothionein) = 1 10^-6 gram 86400*second^-1; k_MT_out (First-order turnover rate constant for MT-bound Cd (added explicitly for unit consistency)) = 1 86400*second^-1; k9 (kinetic constant rate PLASMA -> OTHER tissues) = 0.44 86400*second^-1; k10 (kinetic constant rate OTHER tissues -> PLASMA) = 0.00014 86400*second^-1; k11 (kinetic constant rate PLASMA -> feces) = 0.27 86400*second^-1
k12 (kinetic constant rate PLASMA -> liver) = 0.25 86400*second^-1; k13 (kinetic constant rate liver -> PLASMA) = 3e-05 86400*second^-1; k14 (kinetic constant rate liver -> MT pool) = 0.00016 86400*second^-1; k15 (kinetic constant rate liver -> feces) = 5e-05 86400*second^-1; kx (kinetic constant rate PLASMA -> RBC) = 0.04 86400*second^-1; k16 (kinetic constant rate RBC-> MT pool) = 0.012 86400*second^-1; k17 (Fraction of MT-bound Cd removal to KIDNEY; remainder goes directly to urine.) = 0.95 dimensionless; k18 (kinetic constant rate KIDNEY -> PLASMA) = 1e-05 86400*second^-1; k19 (urine elimination rate constant) = 0.00014 86400*second^-1; k21 (Age-dependent increase in kidney-to-urine elimination after age 30) = 1.1e-06 31557600*second^-1; k20 (Fraction of PLASMA + META Cd amounts to calculated whole-blood Cd) = 0.1 dimensionless; Age (Age of the individual at start of simulation) = 30 31557600*second
AgeRef (Reference age used for scaling of nominal body weight to reference body weight) = 30 31557600*second; sex (sex discrimination) = 2 dimensionless; BWRef (Body weight of individual at reference age) = 85 10^3 gram; Ccord (Measured Cd concentration in cord whole blood used to initialize birth Cd amount) = 0 10^-6 gram 86400*second^-1; Delta_creat (Individual multiplicative adjustment to predicted urine creatinine output) = 1 dimensionless

Initial assignments
- RBC = Acord_total